Pathway figure: Expression patterns of key genes and metabolites related to the phenylpropanoid pathway in Dendrocalamus farinosus shoots under OFBa
Paper: Bio-organic fertilizer affects secondary cell wall biosynthesis of Dendrocalamus farinosus by inhibiting the phenylpropanoid metabolic pathway. Shangmeng Li, et al. BMC Plant Biol. 2024;24(NA). PMC11583417, F4
Text mining of the figure suggests these Homo sapiens genes: PAM, LRIT1, SHCBP1, COMT, CAD, DFFB, ACOD1, LYST, PTPRF

Caption: Expression patterns of key genes and metabolites related to the phenylpropanoid pathway in Dendrocalamus farinosus shoots under OFBa. Blue and red squares represent down and upregulated DEGs, and green and red circles represent down and upregulated differentially expressed metabolites (DEMs), respectively. Solid and dashed arrows represent direct and indirect effects, respectively. Metabolic pathway adapted from Mapman (3.6.0RC1) and amendments involved displaying the newly identified genes and metabolites under this study and the Kyoto Encyclopedia of Genes and Genomes (KEGG) portal used for analysis. OFBa: bio-organic fertilizer (containing Bacillus amyloliquefaciens)
